TRR4 (SGD:S000006706)
GO-CAM causal activity model. Organism: Saccharomyces cerevisiae S288C.

Annotated activities:
- TRR4 acts in translational elongation [curator inference: PMID 9023104]
- TRR4 has triplet codon-amino acid adaptor activity [match to sequence model: PMID 9023104]
Other statements:
- TRR4 (located in cytosol) [curator inference: PMID 9023104]